# UTP3
Type: protein
Organism: Homo sapiens
Identifier: Q9NQZ2
Protein name: Something about silencing protein 10

Curated causal relations that act on it:
MPHOSPH10 (U3 small nucleolar ribonucleoprotein protein MPP10) up-regulates the activity of UTP3 by binding.
  Evidence (PMID 28813493; in vitro): Mpp10 is able to bind the ribosome biogenesis factor Utp3/Sas10 through two conserved motifs in its N-terminal region. In addition, Mpp10 interacts with the ribosomal protein S5/uS7 using a short stretch within an acidic loop region. Thus, our findings reveal that Mpp10 provides a platform for the simultaneous interaction with multiple proteins in the 90S pre-ribosome.